Text mining of the figure suggests these Homo sapiens genes: PCNA, LSM12, POLN

Caption: Model depicting the molecular function of Lsm12. When cells are under DNA replication stress, Lsm12 binds with Ubp3 and promotes the deubiquitination of Polη, which activates the TLS pathway. In the absence of Lsm12, cells fail to deubiquitinate Polη, causing defective TLS. DDR, DNA damage response.
Paper: Lsm12 Mediates Deubiquitination of DNA Polymerase η To Help Saccharomyces cerevisiae Resist Oxidative Stress. Rui Yao, et al. Appl Environ Microbiol. 2019 Jan 1;85(1):e01988-18. PMC6293111, F6
Pathway figure: Model depicting the molecular function of Lsm12
